N-Succinyl-L-2-amino-6-oxopimelate (cpd02724) in ModelSEED biochemistry

formula C11H12NO8, charge -3, mass 286.0; SMILES O=C([O-])CCC(=O)N[C@@H](CCCC(=O)C(=O)[O-])C(=O)[O-]; InChIKey SDVXSCSNVVZWDD-LURJTMIESA-K

Synonyms: (2S)-2-(3-carboxylatopropanamido)-6-oxoheptanedioate; (S)-2-(Succinylamino)-6-oxoheptanedioate; (S)-2-succinylamino-6-oxoheptanedioate; N-succinyl-2-amino-6-ketopimelate; N-succinyl-L-2-amino-6-oxoheptanedioate; N-Succinyl-2-L-amino-6-oxoheptanedioate; N-Succinyl-2-amino-6-oxo-L-pimelic acid; N-Succinyl-L-2-amino-6-oxoheptanedioate

KEGG C04462; MetaCyc N-SUCCINYL-2-AMINO-6-KETOPIMELATE; ChEBI 15685; BiGG sl2a6o

Formed in:
- H2O + Succinyl-CoA + tetrahydrodipicolinate <=> CoA + N-Succinyl-L-2-amino-6-oxopimelate (rxn03031, EC 2.3.1.117)
- 2-Oxoglutarate + N-Succinyl-L-2,6-diaminopimelate <=> L-Glutamate + N-Succinyl-L-2-amino-6-oxopimelate (rxn03087, EC 2.6.1.17)
- Succinyl-CoA + delta1-Piperideine-6-L-carboxylate => CoA + N-Succinyl-L-2-amino-6-oxopimelate (rxn11294)